(Gal)1 (GalNAc)2 (GlcNAc)1 (LFuc)1
KEGG glycan G03124

Properties:
  Mass: 935.9
  Composition: (Gal)1 (GalNAc)2 (GlcNAc)1 (LFuc)1

Classification:
  Glycan epitopes [br08111.html]

Cross-references:
  CCSD
  GlyTouCan: G51080VE
  JCGGDB: JCGG-STR009971
